fusicocca-2,10(14)-diene-8beta-ol (cpd33353) in ModelSEED biochemistry

formula C20H32O, charge 0, mass 288.472; SMILES CC1=C2C[C@@]3(C)CCC(C(C)C)=C3CC(O)[C@H](C)[C@@H]2CC1; InChIKey GEUWYELEGQKMOE-GQIMNJFNSA-N

MetaCyc CPD-16826

Formed in:
- O2 + Fusicocca-2,10(14)-diene + Reduced flavin <=> H2O + H+ + Flavin + fusicocca-2,10(14)-diene-8beta-ol (rxn44921)
Consumed in:
- O2 + Reduced flavin + fusicocca-2,10(14)-diene-8beta-ol <=> H2O + H+ + Flavin + fusicocca-2,10(14)-diene-8beta,16-diol (rxn48277)